Subunit: XRCC4
Organism: Homo sapiens

Complexes listed under this subunit:
1. XRCC4 x2 [PDB; PDB:1fu1]
2. IFFO1, XRCC4 [PDB; PDB:6abo]
3. XRCC4 x2, APLF x2 [PDB; PDB:5e50]
4. XRCC4 x4, NHEJ1 x4 [PDB; PDB:3w03, PDB:3q4f, PDB:3rwr, PDB:3sr2]